Protein lipoylation via endogenous pathway in Geobacter metallireducens (strain ATCC 53774 / DSM 7210 / GS-15)

Class: Protein modification

Sub-pathway: protein N(6)-(lipoyl)lysine from octanoyl-[acyl-carrier-protein]
Step 1 of 2: Octanoyltransferase, gene lipB (Gmet_2747), UniProt Q39S09, EC 2.3.1.181
  octanoyl-[ACP] + L-lysyl-[protein] = N(6)-octanoyl-L-lysyl-[protein] + holo-[ACP] + H(+) [RHEA:17665]
  Location: Cytoplasm
  Function: Catalyzes the transfer of endogenously produced octanoic acid from octanoyl-acyl-carrier-protein onto the lipoyl domains of lipoate-dependent enzymes. Lipoyl-ACP can also act as a substrate although octanoyl-ACP is likely to be the physiological substrate.
  Evidence for the pathway: by sequence model
Step 2 of 2: Lipoyl synthase, gene lipA (Gmet_3150), UniProt Q39QW1, EC 2.8.1.8
  [[Fe-S] cluster scaffold protein carrying a second [4Fe-4S](2+) cluster] + N(6)-octanoyl-L-lysyl-[protein] + 2 oxidized [2Fe-2S]-[ferredoxin] + 2 S-adenosyl-L-methionine + 4 H(+) = [[Fe-S] cluster scaffold protein] + N(6)-[(R)-dihydrolipoyl]-L-lysyl-[protein] + 4 Fe(3+) + 2 hydrogen sulfide + 2 5'-deoxyadenosine + 2 L-methionine + 2 reduced [2Fe-2S]-[ferredoxin] [RHEA:16585]
  Cofactors: [4Fe-4S] cluster
  Location: Cytoplasm
  Evidence for the pathway: by sequence model
